Gsdmc (MGI:MGI:1933176)
GO-CAM causal activity model. Organism: Mus musculus.

Other statements:
- Gsdmc (located in cytoplasm) [PMID 11223543]